Reaction catalysed:
- 3-O-[beta-D-GalNAc-(1->3)-beta-D-GlcNAc-(1->4)-alpha-D-Man]-L-Thr-[protein] + ATP = 3-O-[beta-D-GalNAc-(1->3)-beta-D-GlcNAc-(1->4)-(O-6-P-alpha-D-Man)]-Thr-[protein] + ADP + H(+)
Rhea reactions: 3-O-(N-acetyl-beta-D-galactosaminyl-(1->3)-N-acetyl-beta-D-glucosaminyl-(1->4)-alpha-D-mannosyl)-L-seryl-[protein] + ATP = 3-O-(N-acetyl-beta-D-galactosaminyl-(1->3)-N-acetyl-beta-D-glucosaminyl-(1->4)-6-O-phospho-alpha-D-mannosyl)-L-seryl-[protein] + ADP + H(+) (RHEA:52604); 3-O-[beta-D-GalNAc-(1->3)-beta-D-GlcNAc-(1->4)-alpha-D-Man]-L-Thr-[protein] + ATP = 3-O-[beta-D-GalNAc-(1->3)-beta-D-GlcNAc-(1->4)-(O-6-P-alpha-D-Man)]-Thr-[protein] + ADP + H(+) (RHEA:52616)

Swiss-Prot proteins (7 in 7 organisms):
- Danio rerio (Zebrafish) (Brachydanio rerio): pomk (Q5U3W1)
- Gallus gallus (Chicken): POMK (Q5F349)
- Homo sapiens (Human): POMK (Q9H5K3)
- Macaca fascicularis (Crab-eating macaque) (Cynomolgus monkey): POMK (Q95JJ0)
- Mus musculus (Mouse): Pomk (Q3TUA9)
- Rattus norvegicus (Rat): Pomk (Q4V8A9)
- Xenopus laevis (African clawed frog): pomk (Q5HZP7)

This is EC 2.7.1.183, glycoprotein-mannosyl O(6)-kinase.
Other names: protein O-mannose kinase
Class: Transferases (EC 2.-.-.-) > Transferring phosphorus-containing groups (EC 2.7.-.-) > Phosphotransferases with an alcohol group as acceptor (EC 2.7.1.-)
Comments:
- In humans this phosphorylated trisaccharide is attached to an L-threonine residue of alpha-dystroglycan, an extracellular peripheral glycoprotein that acts as a receptor for extracellular matrix proteins containing laminin-G domains, and is important for its activity.
